ERBB4-ERBB4 signaling pathway 5 (Mouse)
GO-CAM causal activity model. Organism: Mus musculus.
Sourced from: gomodel:R-HSA-1236394

Steps, upstream to downstream:
1. receptor ligand activity, enabled by Btc [sequence orthology: PMID 9168114]
   occurs in: extracellular region [PMID 9168114]
   part of: ERBB4-ERBB4 signaling pathway [PMID 9168114]
   directly positively regulates (+) step 2 (Erbb4 transmembrane receptor protein tyrosine kinase activity) [direct assay, sequence orthology: PMID 9168114]

2. transmembrane receptor protein tyrosine kinase activity, enabled by Erbb4 [direct assay: PMID 9168114]
   occurs in: plasma membrane [PMID 9168114]
   part of: ERBB4-ERBB4 signaling pathway [PMID 9168114]

Gene products: Btc, Erbb4